GntR regulon
Leptothrix cholodnii SP-6, RegPrecise 3

Biological process: Gluconate utilization
Effector: Gluconate
Regulator family: LacI
Regulator locus tag: Lcho_0328
Regulog: GntR - Comamonadaceae
Regulator type: Transcription factor
Regulation mode: repressor
Size: 2 genes in 2 operons
Method: comparative genomics reconstruction; positions are relative to the first gene's start codon

Regulated operons:
Operon gntR
  Sites: TTTGGATAGCGCTATCTCGT at -170 (score 6); TTTGGATAGCGCTATCCTAG at -61 (score 6.6)
  gntR (Lcho_0328): Gluconate utilization transcriptional regulator GntR, LacI family
Operon gntK
  Sites: CTAGGATAGCGCTATCCAAA at -128 (score 6.6); ACGAGATAGCGCTATCCAAA at -19 (score 6)
  gntK (Lcho_0327): Thermoresistant gluconokinase (EC 2.7.1.12)
